Alloys
Mus musculus, Comparative Toxicogenomics Database, MeSH D000497

Alloys results in decreased expression of mRNA:
- Acat2, Cav1, Cxcl12, Maged2, Rab3d (PMID 23499988)

Alloys results in increased expression of mRNA:
- Ddit3, Gadd45a, Parp14, Tfrc, Usp18 (PMID 23499988)

Effects on cell and tissue processes:
- Alloys results in increased positive regulation of cell death, in BALB 3T3 Cells (PMID 23499988)
- Alloys results in increased positive regulation of cellular metabolic process, in BALB 3T3 Cells (PMID 23499988)
